Bz-Arg-p-nitroanilide (cpd02643) in ModelSEED biochemistry

formula C19H23N6O4, charge 1, mass 399.0; SMILES NC(=[NH2+])NCCC[C@@H](NC(=O)c1ccccc1)C(=O)Nc1ccc([N+](=O)[O-])cc1; InChIKey RKDYKIHMFYAPMZ-MRXNPFEDSA-O

Synonyms: N-benzoyl-D-arginine-4-nitroanilide; N(2)-benzoyl-D-arginine-4-nitroanilide; N-Benzoyl-D-arginine-4-nitroanilide; N-benzoyl-D-argininium-4-nitroanilide cation; amino({(4R)-4-(benzoylamino)-5-[(4-nitrophenyl)amino]-5-oxopentyl}amino)methaniminium

KEGG C04303; MetaCyc N-BENZOYL-D-ARGININE-4-NITROANILIDE; ChEBI 57505

Consumed in:
- H2O + Bz-Arg-p-nitroanilide <=> H+ + p-Nitroaniline + N-Benzoyl-D-arginine (rxn02876, EC 3.5.1.72)
- H2O + Bz-Arg-p-nitroanilide <=> H+ + p-Nitroaniline + N-benzoyl-D-arginine (rxn18167, EC 3.5.1.72)